EC 5.1.2.3: 3-hydroxybutyryl-CoA epimerase

Reaction catalysed:
- (3S)-3-hydroxybutanoyl-CoA = (3R)-3-hydroxybutanoyl-CoA
Class: Isomerases (EC 5.-.-.-) > Racemases and epimerases (EC 5.1.-.-) > Acting on hydroxy acids and derivatives (EC 5.1.2.-)
Rhea reactions: (3S)-3-hydroxybutanoyl-CoA = (3R)-3-hydroxybutanoyl-CoA (RHEA:21760)
Pathways recorded on its proteins:
- Lipid metabolism; fatty acid beta-oxidation (202)

Swiss-Prot proteins (202 in 128 organisms):
- Acinetobacter baumannii (strain AB0057): fadB (B7I3P1)
- Acinetobacter baumannii (strain AB307-0294): fadB (B7H1I0)
- Acinetobacter baumannii (strain ACICU): fadB (B2I2J9)
- Acinetobacter baumannii (strain AYE): fadB (B0VE45)
- Acinetobacter baumannii (strain SDF): fadB (B0VLX4)
- Acinetobacter baylyi (strain ATCC 33305 / BD413 / ADP1): fadB (Q6FF68)
- Aeromonas hydrophila subsp. hydrophila (strain ATCC 7966 / DSM 30187 / BCRC 13018 / CCUG 14551 / JCM 1027 / KCTC 2358 / NCIMB 9240 / NCTC 8049): fadB (A0KEL1)
- Aeromonas salmonicida (strain A449): fadB (A4STF2)
- Aliivibrio fischeri (strain ATCC 700601 / ES114) (Vibrio fischeri): fadB (Q5E8X6), fadJ (Q5E3U1)
- Aliivibrio fischeri (strain MJ11) (Vibrio fischeri): fadB (B5FEW8)
- Aliivibrio salmonicida (strain LFI1238) (Vibrio salmonicida (strain LFI1238)): fadB (B6EGU2)
- Arabidopsis thaliana (Mouse-ear cress): AIM1 (Q9ZPI6), MFP2 (Q9ZPI5)
- Brassica napus (Rape): O49809
- Citrobacter koseri (strain ATCC BAA-895 / CDC 4225-83 / SGSC4696): fadB (A8ACZ4), fadJ (A8ADP2)
- Colwellia psychrerythraea (strain 34H / ATCC BAA-681) (Vibrio psychroerythus): fadB (Q489W3)
- Cronobacter sakazakii (strain ATCC BAA-894) (Enterobacter sakazakii): fadB (A7MQP0), fadJ (A7MH81)
- Cucumis sativus (Cucumber): Q39659
- Ectopseudomonas mendocina (strain ymp) (Pseudomonas mendocina): fadB (A4XSM8)
- Ectopseudomonas oleovorans (Pseudomonas oleovorans): fadB (Q93Q12)
- Enterobacter cloacae: fadB (Q9F0Y7)
- Enterobacter sp. (strain 638): fadB (A4WFX4), fadJ (A4WCW6)
- Escherichia coli (strain 55989 / EAEC): fadB (B7L9A7), fadJ (B7LBJ5)
- Escherichia coli (strain ATCC 8739 / DSM 1576 / NBRC 3972 / NCIMB 8545 / WDCM 00012 / Crooks): fadB (B1IW61), fadJ (B1IXA5)
- Escherichia coli (strain K12 / DH10B): fadB (B1XAK8), fadJ (B1X9L4)
- Escherichia coli (strain K12 / MC4100 / BW2952): fadB (C5A020), fadJ (C4ZVN2)
- Escherichia coli (strain K12): fadB (P21177), fadJ (P77399)
- Escherichia coli (strain SE11): fadB (B6I4I6), fadJ (B6I6Q4)
- Escherichia coli (strain SMS-3-5 / SECEC): fadB (B1LM32), fadJ (B1LME7)
- Escherichia coli (strain UTI89 / UPEC): fadB (Q1R466), fadJ (Q1R972)
- Escherichia coli O127:H6 (strain E2348/69 / EPEC): fadB (B7UNH4), fadJ (B7UFZ8)
- Escherichia coli O139:H28 (strain E24377A / ETEC): fadB (A7ZU51), fadJ (A7ZPF8)
- Escherichia coli O157:H7: fadB (Q8X8I2), fadJ (Q8XCP2)
- Escherichia coli O157:H7 (strain EC4115 / EHEC): fadB (B5YY93), fadJ (B5YXY4)
- Escherichia coli O17:K52:H18 (strain UMN026 / ExPEC): fadB (B7NFE7), fadJ (B7N5V2)
- Escherichia coli O1:K1 / APEC: fadJ (A1ADI8)
- Escherichia coli O45:K1 (strain S88 / ExPEC): fadB (B7MHD1), fadJ (B7MGV7)
- Escherichia coli O6:H1 (strain CFT073 / ATCC 700928 / UPEC): fadB (Q8FBI2), fadJ (Q8FFG4)
- Escherichia coli O6:K15:H31 (strain 536 / UPEC): fadB (Q0TAL0), fadJ (Q0TFA6)
- Escherichia coli O7:K1 (strain IAI39 / ExPEC): fadB (B7NV20), fadJ (B7NP24)
- Escherichia coli O8 (strain IAI1): fadB (B7M649), fadJ (B7M6M2)
- Escherichia coli O81 (strain ED1a): fadB (B7N2F2), fadJ (B7MY16)
- Escherichia coli O9:H4 (strain HS): fadB (A8A6V1), fadJ (A8A2L0)
- Escherichia fergusonii (strain ATCC 35469 / DSM 13698 / CCUG 18766 / IAM 14443 / JCM 21226 / LMG 7866 / NBRC 102419 / NCTC 12128 / CDC 0568-73): fadB (B7LTY9), fadJ (B7LLD0)
- Idiomarina loihiensis (strain ATCC BAA-735 / DSM 15497 / L2-TR): fadB (Q5QXH7), fadJ (Q5QXM1)
- Klebsiella pneumoniae subsp. pneumoniae (strain ATCC 700721 / MGH 78578): fadB (A6TGM4), fadJ (A6TC19)
- Klebsiella variicola (strain 342) (Klebsiella pneumoniae): fadB (B5XYH0), fadJ (B5XVW2)
- Oryza sativa subsp. japonica (Rice): MFP (Q8W1L6)
- Pectobacterium atrosepticum (strain SCRI 1043 / ATCC BAA-672) (Erwinia carotovora subsp. atroseptica): fadB (Q6DAP5), fadJ (Q6D2L7)
- Pectobacterium carotovorum subsp. carotovorum (strain PC1): fadJ (C6DAL7)
- Photobacterium profundum (strain SS9): fadB (Q6LW06), fadJ (Q6LTK3)
- Photorhabdus laumondii subsp. laumondii (strain DSM 15139 / CIP 105565 / TT01) (Photorhabdus luminescens subsp. laumondii): fadB (Q7MZ92), fadJ (Q7N288)
- Pseudomonas aeruginosa (strain ATCC 15692 / DSM 22644 / CIP 104116 / JCM 14847 / LMG 12228 / 1C / PRS 101 / PAO1): fadB (Q9HZJ2)
- Pseudomonas aeruginosa (strain LESB58): fadB (B7UYR6)
- Pseudomonas aeruginosa (strain UCBPP-PA14): fadB (Q02PH8)
- Pseudomonas entomophila (strain DSM 28517 / CCUG 61470 / CECT 7985 / L48): fadB (Q1I7D4)
- Pseudomonas fluorescens (strain ATCC BAA-477 / NRRL B-23932 / Pf-5): fadB (Q4KFC4)
- Pseudomonas fluorescens (strain Pf0-1): fadB (Q3K9D8)
- Pseudomonas fluorescens (strain SBW25): fadB (C3K613)
- Pseudomonas fragi: fadB (P28793)
- Pseudomonas paraeruginosa (strain DSM 24068 / PA7) (Pseudomonas aeruginosa (strain PA7)): fadB (A6V382)
- Pseudomonas putida (Arthrobacter siderocapsulatus): fadB (Q9AHY3)
- Pseudomonas putida (strain ATCC 47054 / DSM 6125 / CFBP 8728 / NCIMB 11950 / KT2440): fadB (Q88L02)
- Pseudomonas putida (strain ATCC 700007 / DSM 6899 / JCM 31910 / BCRC 17059 / LMG 24140 / F1): fadB (A5W6H0)
- Pseudomonas putida (strain GB-1): fadB (B0KH74)
- Pseudomonas putida (strain W619): fadB (B1J5A5)
- Pseudomonas savastanoi pv. phaseolicola (strain 1448A / Race 6) (Pseudomonas syringae pv. phaseolicola (strain 1448A / Race 6)): fadB (Q48GW3)
- Pseudomonas syringae pv. syringae (strain B728a): fadB (Q4ZRA0)
- Pseudomonas syringae pv. tomato (strain ATCC BAA-871 / DC3000): fadB (Q87ZB2)
- Psychrobacter arcticus (strain DSM 17307 / VKM B-2377 / 273-4): fadB (Q4FQC6)
- Psychrobacter cryohalolentis (strain ATCC BAA-1226 / DSM 17306 / VKM B-2378 / K5): fadB (Q1Q8J9)
- Psychrobacter sp. (strain PRwf-1): fadB (A5WH99)
- Salmonella agona (strain SL483): fadB (B5EZW0), fadJ (B5EZR9)
- Salmonella choleraesuis (strain SC-B67): fadB (Q57HM6), fadJ (Q57LW6)
- Salmonella dublin (strain CT_02021853): fadJ (B5FPN1)
- Salmonella enteritidis PT4 (strain P125109): fadB (B5QW85), fadJ (B5R3R9)
- Salmonella gallinarum (strain 287/91 / NCTC 13346): fadB (B5RFL6), fadJ (B5RCL3)
- Salmonella heidelberg (strain SL476): fadJ (B4TCA8)
- Salmonella newport (strain SL254): fadB (B4SZ85), fadJ (B4SZR0)
- Salmonella paratyphi A (strain AKU_12601): fadB (B5BIZ0), fadJ (B5BBA1)
- Salmonella paratyphi A (strain ATCC 9150 / SARB42): fadB (Q5PKQ2), fadJ (Q5PCX6)
- Salmonella paratyphi B (strain ATCC BAA-1250 / SPB7): fadB (A9MYB0), fadJ (A9N453)
- Salmonella schwarzengrund (strain CVM19633): fadB (B4TNZ1), fadJ (B4TQC2)
- Salmonella typhi: fadB (Q8Z3C6), fadJ (Q8Z4Z0)
- Salmonella typhimurium (strain LT2 / SGSC1412 / ATCC 700720): fadB (Q9L6L5), fadJ (Q8ZNA7)
- Serratia proteamaculans (strain 568): fadB (A8G8D1), fadJ (A8GH86)
- Shewanella amazonensis (strain ATCC BAA-1098 / SB2B): fadB (A1S1I8), fadJ (A1S7L6)
- Shewanella baltica (strain OS155 / ATCC BAA-1091): fadB (A3CYJ4), fadJ (A3D684)
- Shewanella baltica (strain OS185): fadB (A6WHA0), fadJ (A6WQ25)
- Shewanella baltica (strain OS195): fadB (A9KU91)
- Shewanella baltica (strain OS223): fadB (B8E3R3)
- Shewanella frigidimarina (strain NCIMB 400): fadB (Q08A39), fadJ (Q07ZP8)
- Shewanella halifaxensis (strain HAW-EB4): fadB (B0TLB9), fadJ (B0TL21)
- Shewanella loihica (strain ATCC BAA-1088 / PV-4): fadB (A3Q8U4), fadJ (A3QFP3)
- Shewanella oneidensis (strain ATCC 700550 / JCM 31522 / CIP 106686 / LMG 19005 / NCIMB 14063 / MR-1): fadB (Q8EKR9), fadJ (Q8ECP7)
- Shewanella pealeana (strain ATCC 700345 / ANG-SQ1): fadB (A8GYG0)
- Shewanella piezotolerans (strain WP3 / JCM 13877): fadB (B8CH91)
- Shewanella putrefaciens (strain CN-32 / ATCC BAA-453): fadB (A4Y1B6), fadJ (A4Y897)
- Shewanella sediminis (strain HAW-EB3): fadB (A8FP63)
- Shewanella sp. (strain ANA-3): fadB (A0KR50), fadJ (A0KV76)
- Shewanella sp. (strain MR-4): fadB (Q0HPB7), fadJ (Q0HKD1)
- Shewanella sp. (strain MR-7): fadB (Q0I0T3), fadJ (Q0HWN3)
- Shewanella sp. (strain W3-18-1): fadB (A1RDW6), fadJ (A1RI92)
- Shewanella woodyi (strain ATCC 51908 / MS32): fadB (B1KCZ3)
- Shigella boydii serotype 18 (strain CDC 3083-94 / BS512): fadB (B2TVJ5), fadJ (B2TWV4)
- Shigella boydii serotype 4 (strain Sb227): fadJ (Q31YB7)
- Shigella dysenteriae serotype 1 (strain Sd197): fadB (Q32A21), fadJ (Q32DJ4)
- Shigella flexneri: fadB (Q83PG1), fadJ (Q83QQ0)
- Shigella flexneri serotype 5b (strain 8401): fadB (Q0SZ36), fadJ (Q0T2E6)
- Shigella sonnei (strain Ss046): fadB (Q3YVC1), fadJ (Q3YZM2)
- Stutzerimonas stutzeri (strain A1501) (Pseudomonas stutzeri): fadB (A4VKA3)
- Vibrio atlanticus (strain LGP32) (Vibrio splendidus (strain Mel32)): fadB (B7VGL4)
- Vibrio campbellii (strain ATCC BAA-1116): fadB (A7N1D2), fadJ (A7MS61)
- Vibrio cholerae serotype O1 (strain ATCC 39315 / El Tor Inaba N16961): fadB (Q9KNI1), fadJ (Q9KT58)
- Vibrio cholerae serotype O1 (strain ATCC 39541 / Classical Ogawa 395 / O395): fadB (A5F465), fadJ (A5F2P2)
- Vibrio cholerae serotype O1 (strain M66-2): fadB (C3LSI3)
- Vibrio parahaemolyticus serotype O3:K6 (strain RIMD 2210633): fadB (Q87TN9), fadJ (Q87MM3)
- Vibrio vulnificus (strain CMCP6): fadB (Q8DDK6), fadJ (Q8DB47)
- Vibrio vulnificus (strain YJ016): fadB (Q7MQH9), fadJ (Q7MIS5)
- Yersinia enterocolitica serotype O:8 / biotype 1B (strain NCTC 13174 / 8081): fadB (A1JIG4), fadJ (A1JK30)
- Yersinia pestis: fadB (Q8ZAN0), fadJ (Q8ZD45)
- Yersinia pestis (strain Pestoides F): fadB (A4TR27), fadJ (A4TM82)
- Yersinia pestis bv. Antiqua (strain Angola): fadB (A9R754)
- Yersinia pestis bv. Antiqua (strain Antiqua): fadB (Q1C2C4), fadJ (Q1C660)
- Yersinia pestis bv. Antiqua (strain Nepal516): fadB (Q1CN99), fadJ (Q1CHK2)
- Yersinia pseudotuberculosis serotype I (strain IP32953): fadB (Q66FR8), fadJ (Q668V1)
- Yersinia pseudotuberculosis serotype IB (strain PB1/+): fadB (B2K0Z6)
- Yersinia pseudotuberculosis serotype O:1b (strain IP 31758): fadB (A7FDF2), fadJ (A7FGK1)
- Yersinia pseudotuberculosis serotype O:3 (strain YPIII): fadB (B1JP63)
